Reactions of EC class 1.1.1 outside named pathways (BKMS-react) (part 4 of 4)

446. L-erythritol 4-phosphate + NAD+ = L-3-tetrulose 4-phosphate + NADH + H+
   enzyme: L-erythritol 4-phosphate dehydrogenase (EC 1.1.1.B58)
   note: natural substrates
   ids: BRENDA BS436502
447. D-erythritol 1-phosphate + NAD+ = D-erythrulose 1-phosphate + NADH + H+
   enzyme: D-erythritol 1-phosphate dehydrogenase (EC 1.1.1.402)
   note: natural substrates
   ids: BRENDA BS436448
448. sinapaldehyde + NADH + H+ = sinalcohol + NAD+
   enzyme: alcohol dehydrogenase (EC 1.1.1.1)
   note: natural substrates
   ids: BRENDA BS458688
449. 5-hydroxymethylfurfural + NADH + H+ = 2,5-dihydroxymethylfurane + NAD+
   enzyme: 3-methylbutanal reductase (EC 1.1.1.265)
   note: natural substrates
   ids: BRENDA BS460119
450. 31R-3-(1-hydroxyethyl)-bacteriochlorophyllide a + NAD+ = bacteriochlorophyllide a + NADH + H+
   enzyme: bacteriochlorophyllide a dehydrogenase (EC 1.1.1.396)
   note: natural substrates
   ids: BRENDA BS460100
451. sulfopyruvate + NADH + H+ = sulfo-2-hydroxypropanoate + NAD+
   enzyme: L-2-hydroxycarboxylate dehydrogenase (NAD+) (EC 1.1.1.337)
   note: natural substrates
   ids: BRENDA BS460246
452. (S,S)-(+)-pseudoephedrine + NAD+ = (S)-2-(methylamino)-1-phenylpropan-1-one + NADH + H+
   enzyme: pseudoephedrine dehydrogenase (EC 1.1.1.422)
   note: natural substrates
   ids: BRENDA BS461429
453. 1-phenylpropan-1,2-dione + NAD+ = phenylacetylcarbinol + NADH + H+
   enzyme: pseudoephedrine dehydrogenase (EC 1.1.1.422)
   note: natural substrates
   ids: BRENDA BS461432
454. 2,4-dihydroxy-3-(hydroxymethyl)-6-methylbenzoic acid + NAD+ = 3-formyl-2,4-dihydroxy-6-methylbenzoic acid + NADH
   enzyme: aryl-alcohol dehydrogenase (EC 1.1.1.90)
   note: natural substrates
   ids: BRENDA BS370772
455. 5-pregnen-3beta-ol-2-one + NAD+ = progesterone + NADH
   enzyme: 3beta-hydroxy-DELTA5-steroid dehydrogenase (EC 1.1.1.145)
   note: natural substrates
   ids: BRENDA BS370818
456. S-nitrosoglutathione + NADH + H+ = GSSG + hydroxylamine + NAD+
   enzyme: S-(hydroxymethyl)glutathione dehydrogenase (EC 1.1.1.284)
   note: natural substrates
   ids: BRENDA BS460242
457. N-acetyl-D-mannosamine + NAD+ = N-acetyl-D-mannosaminolactone + NADH + H+
   enzyme: N-acylmannosamine 1-dehydrogenase (EC 1.1.1.233)
   note: natural substrates
   ids: BRENDA BS257190
458. 2-hydroxymethyl-6-methylnaphthalene + NAD+ = 2-formyl-6-methylnaphthalene + NADH
   enzyme: aryl-alcohol dehydrogenase (EC 1.1.1.90)
   note: natural substrates
   ids: BRENDA BS383018
459. androstenone + NAD+ = 5alpha-androst-16-en-3beta-ol + NADH + H+
   enzyme: 3beta-hydroxy-DELTA5-steroid dehydrogenase (EC 1.1.1.145)
   note: natural substrates
   ids: BRENDA BS438192
460. D,L-3-hydroxyisobutyrate + NAD+ = L-2-methyl-3-oxopropionate + NADH
   enzyme: 3-hydroxyisobutyrate dehydrogenase (EC 1.1.1.31)
   note: natural substrates
   ids: BRENDA BS188036
461. D,L-3-hydroxyisobutyrate + NAD+ = D-2-methyl-3-oxopropionate + NADH
   enzyme: 3-hydroxyisobutyrate dehydrogenase (EC 1.1.1.31)
   note: natural substrates
   ids: BRENDA BS188037
462. 5alpha-androstane-3,17-diol + NAD+ = 5alpha-dihydrotestosterone + NADH
   enzyme: 3-hydroxyacyl-CoA dehydrogenase (EC 1.1.1.35)
   note: natural substrates
   ids: BRENDA BS386159
463. 2-dehydro-3-deoxy-D-gluconate + NAD+ = (4S,5S)-4,5-dihydroxy-2,6-dioxohexanoate + NADH + H+
   enzyme: 2-dehydro-3-deoxy-D-gluconate 6-dehydrogenase (EC 1.1.1.126)
   note: natural substrates
   ids: BRENDA BS438082
464. dehydroepiandrosterone + NADH + H+ = androstenedione + NAD+
   enzyme: 3(or 17)beta-hydroxysteroid dehydrogenase (EC 1.1.1.51)
   note: natural substrates
   ids: BRENDA BS460175_WOP
465. testosterone + NADH + H+ = DELTA4-androstene-3,17-dione + NAD+
   enzyme: 3alpha-hydroxysteroid 3-dehydrogenase (EC 1.1.1.357)
   note: natural substrates
   ids: BRENDA BS425050_WOP
466. lanosterol + NAD+ = lanosterone + NADH + CO2 + H+
   enzyme: 3beta-hydroxysteroid-4beta-carboxylate 3-dehydrogenase (decarboxylating) (EC 1.1.1.417)
   note: natural substrates
   ids: BRENDA BS446299_WOP
467. 3alpha,5alpha-allopregnenolone + NAD+ = 5alpha-dihydroprogesterone + NADH
   enzyme: 3alpha-hydroxysteroid 3-dehydrogenase (Re-specific) (EC 1.1.1.213); 3alpha-hydroxysteroid 3-dehydrogenase (Si-specific) (EC 1.1.1.50)
   note: natural substrates
   ids: BRENDA BS394649_WOP
468. coniferyl alcohol + NAD+ = coniferyl aldehyde + NADH + H+
   enzyme: aryl-alcohol dehydrogenase (EC 1.1.1.90); aryl-alcohol dehydrogenase (NADP+) (EC 1.1.1.91)
   note: natural substrates
   ids: BRENDA BS257284
469. 1-phenylpropan-1,2-dione + NADH + H+ = (S)-phenylacetylcarbinol + NAD+
   enzyme: pseudoephedrine dehydrogenase (EC 1.1.1.422)
   note: natural substrates
   ids: BRENDA BS461433
470. acetoacetyl-CoA + NADH + H+ = D-3-hydroxybutyryl-CoA + NAD+
   enzyme: acetoacetyl-CoA reductase (EC 1.1.1.36)
   note: natural substrates
   ids: BRENDA BS369971
471. more = more
   enzyme: 2-dehydropantolactone reductase (Re-specific) (EC 1.1.1.168); long-chain-3-hydroxyacyl-CoA dehydrogenase (EC 1.1.1.211); cyclohexanol dehydrogenase (EC 1.1.1.245)
   note: natural substrates, generic
   ids: BRENDA BS1440
472. p-hydroxybenzoate + O2 = protocatechuic acid + H2O
   enzyme: quinate/shikimate dehydrogenase (NAD+) (EC 1.1.1.24)
   note: natural substrates
   ids: BRENDA BS187889
473. mevaldyl-CoA + NADPH + H+ + H2O = (R)-mevalonate + CoA + NADP+
   enzyme: hydroxymethylglutaryl-CoA reductase (NADPH) (EC 1.1.1.34)
   note: natural substrates
   ids: BRENDA BS371044
474. D-3-hydroxy-3-methylglutaryl-CoA + 2 NADPH + 2 H+ = (R)-mevalonate + CoA + 2 NADP+
   enzyme: hydroxymethylglutaryl-CoA reductase (NADPH) (EC 1.1.1.34)
   note: natural substrates
   ids: BRENDA BS394812
475. 3-hydroxy-3-methylglutaryl-CoA + 2 NADPH + 2 H+ = mevalonolactone + CoA + 2 NADP+ + H2O
   enzyme: hydroxymethylglutaryl-CoA reductase (NADPH) (EC 1.1.1.34)
   note: natural substrates
   ids: BRENDA BS370792
476. D-3-hydroxy-3-methylglutaryl-CoA + NADPH = mevalonate + CoA + NADP+
   enzyme: hydroxymethylglutaryl-CoA reductase (NADPH) (EC 1.1.1.34)
   note: natural substrates
   ids: BRENDA BS402565
477. glutathione-4-hydroxy-trans-2-nonenal + NADPH + H+ = glutathione-1,4-dihydroxynonane + NADP+
   enzyme: aldose reductase (EC 1.1.1.21)
   note: natural substrates
   ids: BRENDA BS413392
478. cortisol + NADPH + H+ = 20beta-dihydrocortisol + NADP+
   enzyme: carbonyl reductase (NADPH) (EC 1.1.1.184)
   note: natural substrates
   ids: BRENDA BS458594
479. 5beta-pregnane-17alpha,20beta,21-triol-3,11-dione + NADPH = 5beta-pregnane-3alpha,17alpha,20beta,21-tetraol-11-one + NADP+
   enzyme: 3alpha-hydroxysteroid 3-dehydrogenase (Re-specific) (EC 1.1.1.213)
   note: natural substrates
   ids: BRENDA BS230628
480. vestitone + NADP+ = 7,2'-dihydroxy-4'-isoflavanol + NADPH + H+
   enzyme: (3R)-2'-hydroxyisoflavanone reductase (EC 1.1.1.348)
   note: natural substrates
   ids: BRENDA BS461718
481. 4-(phosphonooxy)threonine + NADP+ = 3-amino-1-hydroxyacetone 1-phosphate + CO2 + NADPH
   enzyme: 4-hydroxythreonine-4-phosphate dehydrogenase (EC 1.1.1.262)
   note: natural substrates
   ids: BRENDA BS370800
482. 4-(phosphonooxy)threonine + NADP+ = 2-amino-3-oxo-4-phosphonooxybutyrate + NADPH
   enzyme: 4-hydroxythreonine-4-phosphate dehydrogenase (EC 1.1.1.262)
   note: natural substrates
   ids: BRENDA BS370799
483. 2,2,2-trifluoroacetophenone + NADPH + H+ = 2,2,2-trifluoro-1-phenylethan-1-ol + NADP+
   enzyme: carbonyl reductase (NADPH) (EC 1.1.1.184); alcohol dehydrogenase [NAD(P)+] (EC 1.1.1.71)
   note: natural substrates
   ids: BRENDA BS438071
484. 1'-oxo-2'-L-hydroxypropyl-tetrahydropterin + NADP+ = L-sepiapterin + NADPH
   enzyme: sepiapterin reductase (L-erythro-7,8-dihydrobiopterin forming) (EC 1.1.1.153)
   note: natural substrates
   ids: BRENDA BS383004
485. 1'-oxo-2'-D-hydroxypropyl-tetrahydropterin + NADP+ = D-sepiapterin + NADPH
   enzyme: sepiapterin reductase (L-erythro-7,8-dihydrobiopterin forming) (EC 1.1.1.153)
   note: natural substrates
   ids: BRENDA BS383002
486. 4-hydroxy-trans-2-nonenal + NADPH + H+ = 1,4-dihydroxynonane + NADP+
   enzyme: aldose reductase (EC 1.1.1.21)
   note: natural substrates
   ids: BRENDA BS413222
487. artemisinic aldehyde + NADPH + H+ = artemisinic alcohol + NADP+
   enzyme: cinnamyl-alcohol dehydrogenase (EC 1.1.1.195)
   note: natural substrates
   ids: BRENDA BS458493
488. TDP-3,4-didehydro-2,6-dideoxy-alpha-D-glucose + NADPH + H+ = TDP-4-dehydro-2,6-dideoxy-alpha-D-glucose + NADP+
   enzyme: dTDP-3,4-didehydro-2,6-dideoxy-alpha-D-glucose 3-reductase (EC 1.1.1.384)
   note: natural substrates
   ids: BRENDA BS431216
489. 1-(2-chlorophenyl)ethanol + NADP+ = 1-(2-chlorophenyl)ethanone + NADPH + H+
   enzyme: alcohol dehydrogenase [NAD(P)+] (EC 1.1.1.71)
   note: natural substrates
   ids: BRENDA BS438047
490. (S)-3-quinuclidinol + NADP+ = 3-quinuclidinone + NADPH + H+
   enzyme: 3-quinuclidinone reductase (NADP+) (EC 1.1.1.B63)
   note: natural substrates
   ids: BRENDA BR52086
491. 1-(2-bromophenyl)ethanol + NADP+ = 1-(2-bromophenyl)ethanone + NADPH + H+
   enzyme: alcohol dehydrogenase [NAD(P)+] (EC 1.1.1.71)
   note: natural substrates
   ids: BRENDA BS438046
492. 2-bromoacetophenone + NADPH + H+ = 1-(2-bromophenyl)ethanone + NADP+
   enzyme: alcohol dehydrogenase [NAD(P)+] (EC 1.1.1.71)
   note: natural substrates
   ids: BRENDA BS438079
493. 2-chloro-1-phenylethanol + NADP+ = 2-chloro-1-phenylethan-1-one + NADPH + H+
   enzyme: carbonyl reductase (NADPH) (EC 1.1.1.184); alcohol dehydrogenase [NAD(P)+] (EC 1.1.1.71)
   note: natural substrates
   ids: BRENDA BS438081
494. homoisocitrate + NADP+ = 2-oxoadipate + CO2 + NADPH + H+
   enzyme: isocitrate-homoisocitrate dehydrogenase (EC 1.1.1.286); homoisocitrate dehydrogenase (EC 1.1.1.87)
   note: natural substrates
   ids: BRENDA BS438360
495. fructose + NADPH = sorbitol + NADP+
   enzyme: sorbose 5-dehydrogenase (NADP+) (EC 1.1.1.123); D-xylose reductase (NADPH) (EC 1.1.1.431)
   note: natural substrates
   ids: BRENDA BS187129
496. D-glucitol + NADP+ = D-sorbose + NADPH + H+
   enzyme: sorbose reductase (EC 1.1.1.289)
   note: natural substrates
   ids: BRENDA BS394815
497. dihydrokaempferol + NADPH + H+ = leucopelargonidin + NADP+
   enzyme: dihydroflavonol 4-reductase (EC 1.1.1.219)
   note: natural substrates
   ids: BRENDA BS409290
498. 21-hydroxy-5beta-pregnane-3,20-dione + NADPH = 21-hydroxy-5beta-pregnane-20alpha-ol-3-one + NADP+
   enzyme: 3(or 17)alpha-hydroxysteroid dehydrogenase (EC 1.1.1.209)
   note: natural substrates
   ids: BRENDA BS394644
499. (-)-menthone + NADPH = (3R)-menthol + NADP+
   enzyme: (-)-menthol dehydrogenase (EC 1.1.1.207)
   note: natural substrates
   ids: BRENDA BS382992
500. prostaglandin H2 + NADPH + H+ = prostaglandin D2 + NADP+
   enzyme: prostaglandin-F synthase (EC 1.1.1.188)
   note: natural substrates
   ids: BRENDA BS371130
501. prostaglandin D2 + NADP+ = 9alpha,11beta-prostaglandin F2 + NADPH
   enzyme: prostaglandin-F synthase (EC 1.1.1.188)
   note: natural substrates
   ids: BRENDA BS438427
502. 2 17beta-hydroxy-5alpha-androstan-3-one + 2 NADPH + 2 H+ = 5alpha-androstane-3beta,17beta-diol + 5alpha-androstane-3alpha,17beta-diol + 2 NADP+
   enzyme: 3beta-hydroxysteroid 3-dehydrogenase (EC 1.1.1.270)
   note: natural substrates
   ids: BRENDA BS370770
503. 4-desmethyllanosterol + NADP+ = 4-desmethyllanosterone + NADPH + CO2 + H+
   enzyme: 3beta-hydroxysteroid-4beta-carboxylate 3-dehydrogenase (decarboxylating) (EC 1.1.1.417)
   note: natural substrates
   ids: BRENDA BS446061
504. acetophenone + NADPH + H+ = 1-phenylethanol + NADP+
   enzyme: alcohol dehydrogenase (EC 1.1.1.1); carbonyl reductase (NADPH) (EC 1.1.1.184); alcohol dehydrogenase (NADP+) (EC 1.1.1.2); 3alpha-hydroxysteroid 3-dehydrogenase (Re-specific) (EC 1.1.1.213); benzil reductase [(S)-benzoin forming] (EC 1.1.1.320); 3alpha-hydroxysteroid 3-dehydrogenase (Si-specific) (EC 1.1.1.50); alcohol dehydrogenase [NAD(P)+] (EC 1.1.1.71); glycerol dehydrogenase (NADP+) (EC 1.1.1.72); (R)-specific secondary alcohol dehydrogenase (NADH) (EC 1.1.1.B4)
   note: natural substrates
   ids: BRENDA BS372245
505. racemic ipsenol + NADP+ = ipsenone + NADPH + H+
   enzyme: ipsdienol dehydrogenase (EC 1.1.1.386)
   note: natural substrates
   ids: BRENDA BS440387
506. 1,3,6,8-tetrahydroxynaphthalene + NADPH + H+ = (R)-scytalone + NADP+
   enzyme: tetrahydroxynaphthalene reductase (EC 1.1.1.252); 1-tetralone reductase [NADPH] (EC 1.1.1.B57)
   note: natural substrates
   ids: BRENDA BS440056
507. 1,3,8-trihydroxynaphthalene + NADPH + H+ = (R)-vermelone + NADP+
   enzyme: 1-tetralone reductase [NADPH] (EC 1.1.1.B57)
   note: natural substrates
   ids: BRENDA BS440057
508. neomorphinone + NADPH + H+ = neomorphine + NADP+
   enzyme: codeinone reductase (NADPH) (EC 1.1.1.247)
   note: natural substrates
   ids: BRENDA BS460220
509. neopinone + NADPH + H+ = neopine + NADP+
   enzyme: codeinone reductase (NADPH) (EC 1.1.1.247)
   note: natural substrates
   ids: BRENDA BS460221
510. S-nitrosoglutathione + NADPH + H+ = GSSG + ammonia + NADP+
   enzyme: S-(hydroxymethyl)glutathione dehydrogenase (EC 1.1.1.284)
   note: natural substrates
   ids: BRENDA BS460240
511. 5alpha-dihydroprogesterone + 2 NADPH + 2 H+ = pregnan-3alpha,20beta-diol + 2 NADP+
   enzyme: 3alpha-hydroxysteroid 3-dehydrogenase (Si-specific) (EC 1.1.1.50)
   note: natural substrates
   ids: BRENDA BS370820
512. 7-keto,27-hydroxycholesterol + NADP+ = 7beta,27-dihydroxycholesterol + NADPH + H+
   enzyme: 11beta-hydroxysteroid dehydrogenase (EC 1.1.1.146)
   note: natural substrates
   ids: BRENDA BS458471
513. N,N-dimethyl-3-keto-3-(2-thienyl)-1-keto propanamine + NADPH + H+ = (S)-3-(dimethylamino)-1-(2-thienyl)-1-propanol + NADP+
   enzyme: carbonyl reductase (NADPH) (EC 1.1.1.184)
   note: natural substrates
   ids: BRENDA BS458662
514. (4S)-3-[5-(4-fluorophenyl)-1,5-dioxopentyl]-4-phenyl-2-oxazolidinone + NADPH + H+ = (4S)-3-[(5S)-5-(4-fluorophenyl)-5-hydroxypentanoyl]-4-phenyl-1,3-oxazolidin-2-one + NADP+
   enzyme: carbonyl reductase (NADPH) (EC 1.1.1.184)
   note: natural substrates
   ids: BRENDA BS458379
515. (4-methyl)zymosterone + NADPH + H+ = (4-methyl)zymosterol + NADP+
   enzyme: 3beta-hydroxysteroid 3-dehydrogenase (EC 1.1.1.270)
   note: natural substrates
   ids: BRENDA BS458391
516. 3-oxosphinganine + NADPH + H+ = D-erythro-dihydrosphingosine + L-threo-dihydrosphingosine + NADP+
   enzyme: 3-dehydrosphinganine reductase (EC 1.1.1.102)
   note: natural substrates
   ids: BRENDA BS421807
517. 3-oxosphinganine + NADPH + H+ = dihydrosphingosine + NADP+
   enzyme: 3-dehydrosphinganine reductase (EC 1.1.1.102)
   note: natural substrates
   ids: BRENDA BS421808
518. 3-dehydroshikimate + NADP+ = gallate + NADPH + H+
   enzyme: shikimate dehydrogenase (NADP+) (EC 1.1.1.25)
   note: natural substrates
   ids: BRENDA BS458458
519. nerol + NADP+ = (2E)-3,7-dimethylocta-2,6-dienal + NADPH + H+
   enzyme: geraniol dehydrogenase (NADP+) (EC 1.1.1.183); aryl-alcohol dehydrogenase (EC 1.1.1.90)
   note: natural substrates
   ids: BRENDA BS402789
520. farnesol + NADP+ = farnesal + NADPH
   enzyme: geraniol dehydrogenase (NADP+) (EC 1.1.1.183); farnesol dehydrogenase (NADP+) (EC 1.1.1.216); 3beta-hydroxysteroid 3-dehydrogenase (EC 1.1.1.270); alcohol dehydrogenase [NAD(P)+] (EC 1.1.1.71)
   note: natural substrates
   ids: BRENDA BS187448
521. 2,5-diamino-6-(1-D-ribosylamino)-4(3H)-pyrimidinone 5'-phosphate + NADPH + H+ = 2,5-diamino-6-(1-D-ribitylamino)-4(3H)-pyrimidinone 5'-phosphate + NADP+
   enzyme: 2,5-diamino-6-(ribosylamino)-4(3H)-pyrimidinone 5'-phosphate reductase (EC 1.1.1.302)
   note: natural substrates
   ids: BRENDA BS402324
522. eriodictyol + NADP+ = luteoforol + NADPH + H+
   enzyme: flavanone 4-reductase (EC 1.1.1.234)
   note: natural substrates
   ids: BRENDA BS438331
523. (R)-4-dehydropantoate + NADPH + H+ = (R)-pantoate + NADP+
   enzyme: 2-dehydropantoate 2-reductase (EC 1.1.1.169)
   note: natural substrates
   ids: BRENDA BS438028
524. D-fructose 6-phosphate + NADPH + H+ = D-mannitol 1-phosphate + NADP+
   enzyme: mannitol-1-phosphate 5-dehydrogenase (EC 1.1.1.17)
   note: natural substrates
   ids: BRENDA BS418562
525. 6-pyruvoyl-5,6,7,8-tetrahydropterin + 3 NADPH + 3 H+ = L-threo-7,8-dihydrobiopterin + 3 NADP+
   enzyme: sepiapterin reductase (L-threo-7,8-dihydrobiopterin forming) (EC 1.1.1.325)
   note: natural substrates
   ids: BRENDA BS417871
526. lithocholic acid + NADPH + H+ = ursodeoxycholic acid + NADP+
   enzyme: 7alpha-hydroxysteroid dehydrogenase (EC 1.1.1.159); 7beta-hydroxysteroid dehydrogenase (NADP+) (EC 1.1.1.201)
   note: natural substrates
   ids: BRENDA BS438390
527. chenodeoxycholic acid + NADPH + H+ = ursodeoxycholic acid + NADP+
   enzyme: 7beta-hydroxysteroid dehydrogenase (NADP+) (EC 1.1.1.201)
   note: natural substrates
   ids: BRENDA BS438281
528. 3alpha,7beta-dihydroxy-5beta-cholanoyl glycine + NADP+ = 3alpha-hydroxy-7-keto-5beta-cholanoyl glycine + NADPH
   enzyme: 7beta-hydroxysteroid dehydrogenase (NADP+) (EC 1.1.1.201)
   note: natural substrates
   ids: BRENDA BS187678
529. 3alpha,7beta-dihydroxy-5beta-cholanoyl taurine + NADP+ = 3alpha-hydroxy-7-keto-5beta-cholanoyl taurine + NADPH
   enzyme: 7beta-hydroxysteroid dehydrogenase (NADP+) (EC 1.1.1.201)
   note: natural substrates
   ids: BRENDA BS187677
530. 11beta,21-dihydroxypregn-4-en-3,20-dione + NADP+ = 21-hydroxy-pregn-4-en-3,11,20-trione + NADPH + H+
   enzyme: 11beta-hydroxysteroid dehydrogenase (EC 1.1.1.146)
   note: natural substrates
   ids: BRENDA BS187247
531. dihydrotestosterone + NADPH + H+ = 4-androsten-3alpha,17beta-diol + NADP+
   enzyme: 20alpha-hydroxysteroid dehydrogenase (EC 1.1.1.149); 3alpha-hydroxysteroid 3-dehydrogenase (EC 1.1.1.357)
   note: natural substrates
   ids: BRENDA BS460179
532. 17,21-dihydroxy-pregn-4-ene-3,11,20-trione + NADPH = 11beta,17,21-trihydroxy-pregn-4-ene-3,20-dione + NADP+
   enzyme: 11beta-hydroxysteroid dehydrogenase (EC 1.1.1.146)
   note: natural substrates
   ids: BRENDA BS187244
533. sepiapterin + NADPH + H+ = tetrahydrobiopterin + NADP+
   enzyme: sepiapterin reductase (L-erythro-7,8-dihydrobiopterin forming) (EC 1.1.1.153); sepiapterin reductase (L-threo-7,8-dihydrobiopterin forming) (EC 1.1.1.325)
   note: natural substrates
   ids: BRENDA BS438462
534. 1'-oxo-2'-hydroxypropyl-tetrahydropterin + NADPH + H+ = tetrahydrobiopterin + NADP+
   enzyme: sepiapterin reductase (L-erythro-7,8-dihydrobiopterin forming) (EC 1.1.1.153)
   note: natural substrates
   ids: BRENDA BS458400
535. (S)-3-hydroxy-3-methylglutaryl-CoA + NADPH + H+ = mevaldyl-CoA + NADP+
   enzyme: hydroxymethylglutaryl-CoA reductase (NADPH) (EC 1.1.1.34)
   note: natural substrates
   ids: BRENDA BS370754
536. prostaglandin D2 + NADPH + H+ = 9alpha,11alpha-prostaglandin F2alpha + NADP+
   enzyme: prostaglandin-F synthase (EC 1.1.1.188)
   note: natural substrates
   ids: BRENDA BS383331
537. prostaglandin H2 + NADPH + H+ = 9alpha,11alpha-prostaglandin F2alpha + NADP+
   enzyme: prostaglandin-F synthase (EC 1.1.1.188)
   note: natural substrates
   ids: BRENDA BS383335
538. 20alpha-hydroxyprogesterone + NADPH + H+ = progesterone + NADP+
   enzyme: 20alpha-hydroxysteroid dehydrogenase (EC 1.1.1.149); 3alpha-hydroxysteroid 3-dehydrogenase (EC 1.1.1.357)
   note: natural substrates
   ids: BRENDA BS424504
539. taurochenodeoxycholic acid + NADP+ = tauro-7-ketolithocholic acid + NADPH + H+
   enzyme: 7alpha-hydroxysteroid dehydrogenase (EC 1.1.1.159)
   note: natural substrates
   ids: BRENDA BS458694
540. (1S,2S)-2-(methylamino)-1-phenylpropan-1-ol + NADP+ = (2S)-2-(methylamino)-1-phenylpropan-1-one + NADPH + H+
   enzyme: L-1-amino-2-propanol dehydrogenase (EC 1.1.1.B18)
   note: natural substrates
   ids: BRENDA BR49524
541. 5alpha-dihydroprogesterone + NADPH + H+ = allopregnanolone + 5alpha,20alpha-tetrahydroprogesterone + NADP+
   enzyme: 3alpha-hydroxysteroid 3-dehydrogenase (EC 1.1.1.357)
   note: natural substrates
   ids: BRENDA BS424602
542. dihydroprogesterone + NADPH + H+ = allopregnanolone + NADP+
   enzyme: 3alpha-hydroxysteroid 3-dehydrogenase (EC 1.1.1.357)
   note: natural substrates
   ids: BRENDA BS460178
543. 6-endo-hydroxycineole + NADP+ = 6-oxocineole + NADPH
   enzyme: 6-endo-hydroxycineole dehydrogenase (EC 1.1.1.241)
   note: natural substrates
   ids: BRENDA BS187893
544. diethyl 2-methyl-3-oxosuccinate + NADPH = diethyl 2-methyl-3-hydroxysuccinate + NADP+
   enzyme: diethyl 2-methyl-3-oxosuccinate reductase (EC 1.1.1.229)
   note: natural substrates
   ids: BRENDA BS257187
545. beta-ketoacyl-[acyl-carrier protein] + NADPH = beta-hydroxyacyl-[acyl-carrier protein] + NADP+
   enzyme: 3-oxoacyl-[acyl-carrier-protein] reductase (EC 1.1.1.100)
   note: natural substrates, protein
   ids: BRENDA BS370876
546. 2 benzyl 2-methyl-3-oxobutyrate + 2 NADPH + 2 H+ = benzyl (2R,3S)-2-methyl-3-hydroxybutanoate + benzyl (2S,3S)-2-methyl-3-hydroxybutanoate + 2 NADP+
   enzyme: benzyl-2-methyl-hydroxybutyrate dehydrogenase (EC 1.1.1.217)
   note: natural substrates
   ids: BRENDA BS187810
547. 7alpha,12alpha-dihydroxy-5beta-cholestan-3-one + NADP+ = 3alpha,7alpha,12alpha-trihydroxy-5beta-cholestane + NADPH + H+
   enzyme: 3alpha-hydroxysteroid 3-dehydrogenase (EC 1.1.1.357)
   note: natural substrates
   ids: BRENDA BS424621
548. (R)-3-hydroxy-3-methyl-5-oxovaleric acid + NADPH = (R)-3-hydroxy-3-methyl-5-hydroxyvaleric acid + NADP+
   enzyme: mevaldate reductase (EC 1.1.1.32); mevaldate reductase (NADPH) (EC 1.1.1.33)
   note: natural substrates
   ids: BRENDA BS188045
549. 7-oxo-cholesterol + NADP+ = 7beta-hydroxycholesterol + NADPH + H+
   enzyme: 11beta-hydroxysteroid dehydrogenase (EC 1.1.1.146)
   note: natural substrates
   ids: BRENDA BS438973
550. an acyclic iminoacid + NADPH + H+ = an amino acid + NADP+
   enzyme: acyclic imino acid reductase (EC 1.1.1.B66)
   note: natural substrates, generic
   ids: BRENDA BR53397
551. D-sorbitol 6-phosphate + NADP+ = D-fructose 6-phosphate + NADPH + H+
   enzyme: sorbitol-6-phosphate 2-dehydrogenase (EC 1.1.1.140)
   note: natural substrates
   ids: BRENDA BS370923
552. GDP-4-keto-6-deoxy-D-mannose + NADPH = GDP-6-deoxy-L-galactose + NADP+
   enzyme: GDP-L-fucose synthase (EC 1.1.1.271)
   note: natural substrates
   ids: BRENDA BS257195
553. ketopantolactone + NADPH + H+ = D-(-)-pantolactone + NADP+
   enzyme: 2-dehydropantoate 2-reductase (EC 1.1.1.169)
   note: natural substrates
   ids: BRENDA BS458653
554. 8-ketodeoxycoformycin + NADPH = 2'-deoxycoformycin + NADP+
   enzyme: 8-oxocoformycin reductase (EC 1.1.1.235)
   note: natural substrates
   ids: BRENDA BS187863
555. corticosterone + NADPH + H+ = corticosterol + NADP+
   enzyme: 11beta-hydroxysteroid dehydrogenase (EC 1.1.1.146)
   note: natural substrates
   ids: BRENDA BS372759
556. pregnenolone + NADPH + H+ = isoprogesterone + NADP+
   enzyme: 3(or 17)beta-hydroxysteroid dehydrogenase (EC 1.1.1.51)
   note: natural substrates
   ids: BRENDA BS424967
557. 2-keto-L-gluconic acid + NADPH + H+ = L-idonate + NADP+
   enzyme: gluconate 2-dehydrogenase (EC 1.1.1.215)
   note: natural substrates
   ids: BRENDA BS440092
558. 3-hydroxysteroid + NADP+ = 3-ketosteroid + NADPH
   enzyme: 3alpha-hydroxysteroid 3-dehydrogenase (Si-specific) (EC 1.1.1.50)
   note: natural substrates, generic
   ids: BRENDA BS370105
559. 6-phosphono-D-gluconate + NADP+ = D-ribulose 5-phosphate + CO2 + NADPH
   enzyme: phosphogluconate dehydrogenase (NADP+-dependent, decarboxylating) (EC 1.1.1.44)
   note: natural substrates
   ids: BRENDA BS370831
560. 6-phosphono-D-gluconate + NADP+ = 6-phospho-2-dehydro-D-gluconate + NADPH
   enzyme: phosphogluconate 2-dehydrogenase (EC 1.1.1.43)
   note: natural substrates
   ids: BRENDA BS370830
561. androstenedione + NADPH + H+ = androsterone + NADP+
   enzyme: 3(or 17)alpha-hydroxysteroid dehydrogenase (EC 1.1.1.209)
   note: natural substrates
   ids: BRENDA BS394696
562. pregn-4-ene-3,11,20-trione + NADPH = 11beta-hydroxy-pregn-4-ene-3,20-dione + NADP+
   enzyme: 11beta-hydroxysteroid dehydrogenase (EC 1.1.1.146)
   note: natural substrates
   ids: BRENDA BS187252
563. 1-(4-chlorophenyl)ethanone + NADP+ = 1-(4-chlorophenyl)ethanone + NADPH + H+
   enzyme: alcohol dehydrogenase [NAD(P)+] (EC 1.1.1.71)
   note: natural substrates
   ids: BRENDA BS438051
564. 5beta-pregnane-3alpha,20alpha-diol + NADPH + H+ = 5beta-pregnane-20alpha-ol-3-one + NADP+
   enzyme: 3(or 17)alpha-hydroxysteroid dehydrogenase (EC 1.1.1.209)
   note: natural substrates
   ids: BRENDA BS394669
565. 5'-hydroxyaverantin + NADP+ = 5'-oxoaverantin + NADPH + H+
   enzyme: 5'-hydroxyaverantin dehydrogenase (EC 1.1.1.352)
   note: natural substrates
   ids: BRENDA BS421821
566. D-glycerate + NADP+ = glyoxylate + NADPH + H+
   enzyme: glyoxylate reductase (NADP+) (EC 1.1.1.79)
   note: natural substrates
   ids: BRENDA BR52089
567. 2 tibolone + 2 NADPH + 2 H+ = 3alpha-hydroxytibolone + 3beta-hydroxytibolone + 2 NADP+
   enzyme: 3alpha-hydroxysteroid 3-dehydrogenase (Re-specific) (EC 1.1.1.213)
   note: natural substrates
   ids: BRENDA BS394673
568. 1-(4-fluorophenyl)ethanol + NADP+ = 1-(4-fluorophenyl)ethanol + NADPH + H+
   enzyme: alcohol dehydrogenase [NAD(P)+] (EC 1.1.1.71)
   note: natural substrates
   ids: BRENDA BS438052
569. prostaglandin H2 + NADP+ = prostaglandin F2alpha + NADPH + H+
   enzyme: prostaglandin-F synthase (EC 1.1.1.188)
   note: natural substrates
   ids: BRENDA BS438428
570. 1-(4-methylphenyl)ethanone + NADP+ = 1-(4-methylphenyl)ethanol + NADPH + H+
   enzyme: alcohol dehydrogenase [NAD(P)+] (EC 1.1.1.71)
   note: natural substrates
   ids: BRENDA BS438053
571. 11-cis-retinol-[cellular retinaldehyde binding protein] + NADP+ = 11-cis-retinal-[cellular retinaldehyde binding protein] + NADPH + H+
   enzyme: 11-cis-retinol dehydrogenase (EC 1.1.1.315)
   note: natural substrates, protein
   ids: BRENDA BS415528
572. tetrachlorobenzoquinone + NADPH = tetrachlorohydroquinone + NADP+
   enzyme: tetrachlorobenzoquinone reductase (EC 1.1.1.404)
   note: natural substrates
   ids: BRENDA BS375324
573. prostaglandin H2 + NADPH + H+ = 9alpha,11beta-prostaglandin F2 + NADP+
   enzyme: prostaglandin-F synthase (EC 1.1.1.188)
   note: natural substrates
   ids: BRENDA BS371129
574. 5-androstenedione + NADPH = 5alpha-dihydrotestosterone + NADP+
   enzyme: 3(or 17)beta-hydroxysteroid dehydrogenase (EC 1.1.1.51)
   note: natural substrates
   ids: BRENDA BS386154
575. estrogenic estrone + NADPH + H+ = 17beta-estradiol + NADP+
   enzyme: 3(or 17)beta-hydroxysteroid dehydrogenase (EC 1.1.1.51); 17beta-estradiol 17-dehydrogenase (EC 1.1.1.62)
   note: natural substrates
   ids: BRENDA BS458625
576. 13,14-dihydro-15-ketoprostaglandin F2alpha + NADPH = 13,14-dihydroprostaglandin F2alpha + NADP+
   enzyme: carbonyl reductase (NADPH) (EC 1.1.1.184)
   note: natural substrates
   ids: BRENDA BS370089
577. 3alpha-hydroxy-7,12-diketo-5beta-cholanoic acid + NADPH = 3alpha,7beta-dihydroxy-12-keto-5beta-cholanoic acid + NADP+
   enzyme: 7beta-hydroxysteroid dehydrogenase (NADP+) (EC 1.1.1.201)
   note: natural substrates
   ids: BRENDA BS187682
578. 7,12-diketo-5beta-cholanoic acid + NADPH = 7beta-hydroxy-12-keto-5beta-cholanoic acid + NADP+
   enzyme: 7beta-hydroxysteroid dehydrogenase (NADP+) (EC 1.1.1.201)
   note: natural substrates
   ids: BRENDA BS187680
579. 3,7,12-triketo-5beta-cholanoic acid + NADPH = 7beta-hydroxy-3,12-diketo-5beta-cholanoic acid + NADP+
   enzyme: 7beta-hydroxysteroid dehydrogenase (NADP+) (EC 1.1.1.201)
   note: natural substrates
   ids: BRENDA BS187683
580. 3,7,12-triketo-5beta-cholanoyl taurine + NADPH = 7beta-hydroxy-3,12-diketo-5beta-cholanoyl taurine + NADP+
   enzyme: 7beta-hydroxysteroid dehydrogenase (NADP+) (EC 1.1.1.201)
   note: natural substrates
   ids: BRENDA BS187684
581. 3,7-diketo-5beta-cholanoic acid + NADPH = 7beta-hydroxy-3-keto-5beta-cholanoic acid + NADP+
   enzyme: 7beta-hydroxysteroid dehydrogenase (NADP+) (EC 1.1.1.201)
   note: natural substrates
   ids: BRENDA BS187679
582. 1'-oxo-2'-D-hydroxypropyl-tetrahydropterin + NADPH = tetrahydrodictyopterin + NADP+
   enzyme: sepiapterin reductase (L-erythro-7,8-dihydrobiopterin forming) (EC 1.1.1.153)
   note: natural substrates
   ids: BRENDA BS383003
583. 3-ketosteroids + NADPH = 3-hydroxysteroids + NADP+
   enzyme: 3alpha-hydroxysteroid 3-dehydrogenase (Re-specific) (EC 1.1.1.213)
   note: natural substrates, generic
   ids: BRENDA BS386126
584. (4-hydroxy-3-[3-methyl-3-butene-1-ynyl]benzaldehyde) + NADPH + H+ = (4-hydroxy-3-[3-methyl-3-butene-1-ynyl]benzyl alcohol) + NADP+
   enzyme: alcohol dehydrogenase (NADP+) (EC 1.1.1.2)
   note: natural substrates
   ids: BRENDA BS187661
585. 2-dehydro-D-gulonate + NADP+ = 2,5-didehydro-D-gluconate + NADPH + H+
   enzyme: 2,5-didehydrogluconate reductase (2-dehydro-D-gluconate-forming) (EC 1.1.1.274)
   note: natural substrates
   ids: BRENDA BS440091
586. TDP-D-glucose + 2 NADP+ + H2O = TDP-D-galacturonate + 2 NADPH + 2 H+
   enzyme: dTDP-galactose 6-dehydrogenase (EC 1.1.1.186)
   note: natural substrates
   ids: BRENDA BS187460
587. (R)-3-quinuclidinol + NADP+ = 3-quinuclidinone + NADPH + H+
   enzyme: tropinone reductase I (EC 1.1.1.206); 3-quinuclidinone reductase (NADPH) (EC 1.1.1.B51)
   note: natural substrates
   ids: BRENDA BR51208
588. prostaglandin H2 + NADPH + H+ = prostaglandin E2 + NADP+
   enzyme: prostaglandin-E2 9-reductase (EC 1.1.1.189)
   note: natural substrates
   ids: BRENDA BS371127
589. ethyl 2-ethylacetoacetate + NADPH = ethyl (2R)-ethyl-(3S)-hydroxybutanoate + NADP+
   enzyme: 2,5-didehydrogluconate reductase (2-dehydro-D-gluconate-forming) (EC 1.1.1.274); 2,5-didehydrogluconate reductase (2-dehydro-L-gulonate-forming) (EC 1.1.1.346)
   note: natural substrates
   ids: BRENDA BS370951
590. 4-hydroxyandrostenedione + NADPH + H+ = 3alpha,4beta-dihydroxy-5alpha-androstan-17-one + NADP+
   enzyme: 3alpha-hydroxysteroid 3-dehydrogenase (EC 1.1.1.357)
   note: natural substrates
   ids: BRENDA BS460111
591. TDP-6-deoxy-D-xylo-4-hexosulose + NADPH = TDP-6-deoxy-L-talose + NADP+
   enzyme: dTDP-6-deoxy-L-talose 4-dehydrogenase (NADP+) (EC 1.1.1.134)
   note: natural substrates, generic
   ids: BRENDA BS257029
592. dehydrocorticosterone + NADPH = corticosterone + NADP+
   enzyme: 11beta-hydroxysteroid dehydrogenase (EC 1.1.1.146)
   note: natural substrates
   ids: BRENDA BS373026
593. 3-oxofumonisin B3 + NADPH = fumonisin B3 + NADP+
   enzyme: 3-hydroxyacyl-CoA dehydrogenase (EC 1.1.1.35)
   note: natural substrates
   ids: BRENDA BS386130
594. 9-(phenylcarbonyl)-2,3,6,7-tetrahydro-1H,5H,11H-pyrano[2,3-f]pyrido[3,2,1-ij]quinolin-11-one + NADPH = 9-[hydroxy(phenyl)methyl]-2,3,6,7-tetrahydro-1H,5H,11H-pyrano[2,3-f]pyrido[3,2,1-ij]quinolin-11-one + NADP+
   enzyme: 3alpha-hydroxysteroid 3-dehydrogenase (Re-specific) (EC 1.1.1.213); 3alpha-hydroxysteroid 3-dehydrogenase (Si-specific) (EC 1.1.1.50)
   note: natural substrates
   ids: BRENDA BS386176
595. 17alpha,21-dihydroxypregna-1,4-diene-3,11,20-trione + NADPH = 11beta,17alpha,21-trihydroxypregna-1,4-diene-3,20-dione + NADP+
   enzyme: 11beta-hydroxysteroid dehydrogenase (EC 1.1.1.146)
   note: natural substrates
   ids: BRENDA BS187261
596. 3alpha-hydroxypregn-4-en-20-one + NADP+ = pregn-4-en-3,20-dione + NADPH + H+
   enzyme: 3alpha-hydroxysteroid 3-dehydrogenase (EC 1.1.1.357); 3alpha-hydroxysteroid 3-dehydrogenase (Si-specific) (EC 1.1.1.50)
   note: natural substrates
   ids: BRENDA BS370798
597. 3-hydroxy-2-methylpropanoate + NADP+ = 2-methyl-3-oxopropanoate + NADPH + H+
   enzyme: 3-hydroxyisobutyrate dehydrogenase (EC 1.1.1.31)
   note: natural substrates
   ids: BRENDA BS413201
598. 1-(3-bromophenyl)ethanol + NADP+ = 1-(3-bromophenyl)ethanone + NADPH + H+
   enzyme: carbonyl reductase (NADPH) (EC 1.1.1.184); alcohol dehydrogenase [NAD(P)+] (EC 1.1.1.71); (R)-specific secondary alcohol dehydrogenase (NADH) (EC 1.1.1.B4)
   note: natural substrates
   ids: BRENDA BS438048
599. 1-(3-chlorophenyl)ethanol + NADP+ = 1-(3-chlorophenyl)ethanone + NADPH + H+
   enzyme: alcohol dehydrogenase [NAD(P)+] (EC 1.1.1.71); (R)-specific secondary alcohol dehydrogenase (NADH) (EC 1.1.1.B4)
   note: natural substrates
   ids: BRENDA BS438049
600. 3alpha,7beta-dihydroxy-5beta-cholanoic acid + NADP+ = 3alpha-hydroxy-7-oxo-5beta-cholanoic acid + NADPH
   enzyme: 7beta-hydroxysteroid dehydrogenase (NADP+) (EC 1.1.1.201)
   note: natural substrates
   ids: BRENDA BS187675
601. 4-acetylpyridine + NADPH + H+ = (S)-1-(4-pyridyl)ethanol + NADP+
   enzyme: 3alpha-hydroxysteroid 3-dehydrogenase (Re-specific) (EC 1.1.1.213)
   note: natural substrates
   ids: BRENDA BS386138
602. tibolone + NADPH + H+ = 3-hydroxytibolone + NADP+
   enzyme: 3alpha-hydroxysteroid 3-dehydrogenase (Re-specific) (EC 1.1.1.213); 3alpha-hydroxysteroid 3-dehydrogenase (Si-specific) (EC 1.1.1.50)
   note: natural substrates
   ids: BRENDA BS386720
603. 17alpha-hydroxypregnenolone + NADPH + H+ = 17alpha-hydroxyprogesterone + NADP+
   enzyme: 3(or 17)beta-hydroxysteroid dehydrogenase (EC 1.1.1.51)
   note: natural substrates
   ids: BRENDA BS460064
604. dehydroepiandrosterone + NADPH + H+ = androstenedione + NADP+
   enzyme: 3(or 17)beta-hydroxysteroid dehydrogenase (EC 1.1.1.51)
   note: natural substrates
   ids: BRENDA BS460175
605. testosterone + NADPH + H+ = DELTA4-androstene-3,17-dione + NADP+
   enzyme: 3alpha-hydroxysteroid 3-dehydrogenase (EC 1.1.1.357)
   note: natural substrates
   ids: BRENDA BS425050
606. lanosterol + NADP+ = lanosterone + NADPH + CO2 + H+
   enzyme: 3beta-hydroxysteroid-4beta-carboxylate 3-dehydrogenase (decarboxylating) (EC 1.1.1.417)
   note: natural substrates
   ids: BRENDA BS446299
607. beta-D-glucose + NAD(+) = D-glucono-1,5-lactone + NADH
   enzyme: glucose 1-dehydrogenase [NAD(P)+] (EC 1.1.1.47)
   note: natural substrates
   ids: BRENDA BS419366_WOP
608. 3alpha,5alpha-allopregnenolone + NADP+ = 5alpha-dihydroprogesterone + NADPH
   enzyme: 3alpha-hydroxysteroid 3-dehydrogenase (Re-specific) (EC 1.1.1.213); 3alpha-hydroxysteroid 3-dehydrogenase (Si-specific) (EC 1.1.1.50)
   note: natural substrates
   ids: BRENDA BS394649
609. 1-phenyl-2-propanol + NADP+ = 1-phenylpropan-2-one + NADPH + H+
   enzyme: alcohol dehydrogenase [NAD(P)+] (EC 1.1.1.71); (S)-specific secondary alcohol dehydrogenase (EC 1.1.1.B3)
   note: natural substrates
   ids: BRENDA BS438063
610. diacetyl + NADH = acetoin + NADP+
   enzyme: erythrulose reductase (EC 1.1.1.162)
   note: natural substrates
   ids: BRENDA BS187375_WOP
611. D-glucose 6-phosphate + H2O + NADP+ = D-gluconate 6-phosphate + NADPH + H+
   enzyme: glucose-6-phosphate dehydrogenase (NADP+) (EC 1.1.1.49)
   note: natural substrates
   ids: BRENDA BS188194
612. aurachin B + H2O = 4-[(2E,6E)-farnesyl]-3,4-dihydroxy-2-methyl-3,4-dihydroquinoline 1-oxide
   enzyme: aurachin B dehydrogenase (EC 1.1.1.394)
   note: natural substrates
   ids: BRENDA BR51562
613. 2-methylpropane-1,2-diol + electron acceptor = 2-hydroxy-2-methylpropanal + reduced electron acceptor
   enzyme: 2-methyl-1,2-propanediol dehydrogenase (EC 1.1.1.400)
   note: natural substrates, generic
   ids: BRENDA BS436240